CCL20: innate immunity interactions
Curated in InnateDB. Organism: Homo sapiens.

CCL20 physically associates with CXCR3 (physical association; CXCR3 DNA). competition binding, epithelial cell, ovary cell line, PMID 9660793